beta-Naphthoflavone
Canis lupus familiaris, Comparative Toxicogenomics Database, MeSH D019324

Beta-Naphthoflavone results in increased activity of protein:
- CYP1A1 (PMID 3929785)
